One subsystem of Published model iMA945, a genome-scale metabolic model of an organism that the file does not name: 1 reaction.
The model file names no subsystems; reactions are grouped by the subsystem or pathway that their identifiers have in BiGG, VMH, KEGG or MetaCyc, so a group may be only a fragment of its pathway.

1. inositol 2-dehydrogenase, EC 1.1.1.18
   inost + nad → 2ins + h + nadh  (cytoplasm)

Subsystem: Central Metabolism